Dietary Sucrose (part 3 of 10)
Mus musculus, Comparative Toxicogenomics Database, MeSH D019422

- [lard co-treated with Cholesterol, Dietary co-treated with Dietary Sucrose co-treated with Fructose co-treated with Glucose co-treated with Glyphosate] results in increased expression of CXCL9 mRNA (PMID 37567420)
- [Dietary Fats co-treated with Dietary Sucrose] results in decreased expression of CYB5R3 mRNA (PMID 28433925)
- [lard co-treated with Cholesterol, Dietary co-treated with Dietary Sucrose co-treated with Fructose co-treated with Glucose] results in decreased expression of CYM mRNA (PMID 37567420)
- [Dietary Fats co-treated with Dietary Sucrose] results in decreased expression of CYP1A2 mRNA (PMID 28433925)
- [Dietary Sucrose co-treated with Dietary Fats] results in decreased expression of CYP1A2 mRNA (PMID 30722647)
- [Dietary Sucrose co-treated with Dietary Fats co-treated with bisphenol A co-treated with Diethylhexyl Phthalate co-treated with Tetrachlorodibenzodioxin co-treated with 2,4,5,2',4',5'-hexachlorobiphenyl] results in decreased expression of CYP1A3 mRNA (PMID 30722647)
- [lard co-treated with Cholesterol, Dietary co-treated with Dietary Sucrose co-treated with Fructose co-treated with Glucose co-treated with 2,4-Dichlorophenoxyacetic Acid] results in increased expression of CYP26B1 mRNA (PMID 37567420)
- [Dietary Fats co-treated with Dietary Sucrose] results in decreased expression of CYP27A1 mRNA (PMID 28433925)
- [lard co-treated with Cholesterol, Dietary co-treated with Dietary Sucrose co-treated with Fructose co-treated with Glucose] results in increased expression of CYP27B1 mRNA (PMID 37567420)
- [Dietary Fats co-treated with Dietary Sucrose] results in increased expression of CYP2A22 mRNA (PMID 28433925)
- [Dietary Fats co-treated with Dietary Sucrose] results in increased expression of CYP2A4 mRNA (PMID 28433925)
- [lard co-treated with Cholesterol, Dietary co-treated with Dietary Sucrose co-treated with Fructose co-treated with Glucose] results in decreased expression of CYP2A5 mRNA (PMID 37567420)
- [Dietary Fats co-treated with Dietary Sucrose] affects the expression of CYP2B10 mRNA (PMID 30722647)
- [Dietary Fats co-treated with Dietary Sucrose] affects the reaction [[bisphenol A co-treated with Diethylhexyl Phthalate co-treated with Tetrachlorodibenzodioxin co-treated with 2,4,5,2',4',5'-hexachlorobiphenyl] affects the expression of CYP2B10 mRNA] (PMID 30722647)
- [lard co-treated with Cholesterol, Dietary co-treated with Dietary Sucrose co-treated with Fructose co-treated with Glucose] results in decreased expression of CYP2B10 mRNA (PMID 37567420)
- [Dietary Fats co-treated with Dietary Sucrose] results in decreased expression of CYP2C23 mRNA (PMID 28433925)
- [Dietary Fats co-treated with Dietary Sucrose] results in decreased expression of CYP2C29 mRNA (PMID 28433925)
- [Dietary Fats co-treated with Dietary Sucrose] results in decreased expression of CYP2C37 mRNA (PMID 28433925)
- [Dietary Fats co-treated with Dietary Sucrose] results in increased expression of CYP2C38 mRNA (PMID 28433925)
- [lard co-treated with Cholesterol, Dietary co-treated with Dietary Sucrose co-treated with Fructose co-treated with Glucose] results in increased expression of CYP2C38 mRNA (PMID 37567420)
- [Dietary Fats co-treated with Dietary Sucrose] results in decreased expression of CYP2C39 mRNA (PMID 28433925)
- [Dietary Fats co-treated with Dietary Sucrose] results in decreased expression of CYP2C50 mRNA (PMID 28433925)
- [Dietary Fats co-treated with Dietary Sucrose] results in decreased expression of CYP2C54 mRNA (PMID 28433925)
- [lard co-treated with Cholesterol, Dietary co-treated with Dietary Sucrose co-treated with Fructose co-treated with Glucose co-treated with Herbicides] results in decreased expression of CYP2C69 mRNA (PMID 37567420)
- [lard co-treated with Cholesterol, Dietary co-treated with Dietary Sucrose co-treated with Fructose co-treated with Glucose co-treated with 2,4-Dichlorophenoxyacetic Acid] results in decreased expression of CYP2D10 mRNA (PMID 37567420)
- [lard co-treated with Cholesterol, Dietary co-treated with Dietary Sucrose co-treated with Fructose co-treated with Glucose co-treated with Herbicides] results in increased expression of CYP2D34 mRNA (PMID 37567420)
- [lard co-treated with Cholesterol, Dietary co-treated with Dietary Sucrose co-treated with Fructose co-treated with Glucose] results in increased expression of CYP2D37-PS mRNA (PMID 37567420)
- [Dietary Fats co-treated with Dietary Sucrose] results in increased expression of CYP2D40 mRNA (PMID 28433925)
- [Dietary Fats co-treated with Cholesterol, Dietary co-treated with Dietary Sucrose co-treated with Fructose co-treated with Ethanol] results in increased expression of CYP2E1 mRNA (PMID 37271273)
- [Dietary Fats co-treated with Cholesterol, Dietary co-treated with Dietary Sucrose co-treated with Fructose co-treated with Ethanol] results in increased expression of CYP2E1 protein (PMID 37271273)
- [Dietary Fats co-treated with Cholesterol, Dietary co-treated with Dietary Sucrose co-treated with Fructose] results in increased expression of CYP2E1 mRNA (PMID 37271273)
- [Dietary Fats co-treated with Dietary Sucrose] results in decreased expression of CYP2G1 mRNA (PMID 28433925)
- [lard co-treated with Cholesterol, Dietary co-treated with Dietary Sucrose co-treated with Fructose co-treated with Glucose co-treated with 2,4-Dichlorophenoxyacetic Acid] results in decreased expression of CYP2J15-PS mRNA (PMID 37567420)
- [Dietary Fats co-treated with Dietary Sucrose] results in decreased expression of CYP2J9 mRNA (PMID 28433925)
- [Dietary Fats co-treated with Dietary Sucrose] results in decreased expression of CYP2R1 mRNA (PMID 28433925)
- [Dietary Fats co-treated with Dietary Sucrose] results in decreased expression of CYP2U1 mRNA (PMID 28433925)
- [Dietary Fats co-treated with Dietary Sucrose] results in decreased expression of CYP39A1 mRNA (PMID 28433925)
- [Dietary Fats co-treated with Dietary Sucrose] inhibits the reaction [[bisphenol A co-treated with Diethylhexyl Phthalate co-treated with Tetrachlorodibenzodioxin co-treated with 2,4,5,2',4',5'-hexachlorobiphenyl] results in increased expression of CYP3A11 mRNA] (PMID 30722647)
- [Dietary Sucrose co-treated with Dietary Fats co-treated with bisphenol A co-treated with Diethylhexyl Phthalate co-treated with Tetrachlorodibenzodioxin co-treated with 2,4,5,2',4',5'-hexachlorobiphenyl] results in decreased expression of CYP3A11 mRNA (PMID 30722647)
- [Dietary Sucrose co-treated with Dietary Fats] results in decreased expression of CYP3A11 mRNA (PMID 30722647)
- [Dietary Fats co-treated with Dietary Sucrose] results in increased expression of CYP3A13 mRNA (PMID 28433925)
- [lard co-treated with Cholesterol, Dietary co-treated with Dietary Sucrose co-treated with Fructose co-treated with Glucose] results in increased expression of CYP3A13 mRNA (PMID 37567420)
- [Dietary Fats co-treated with Dietary Sucrose] results in increased expression of CYP4A10 mRNA (PMID 28433925)
- [Dietary Fats co-treated with Dietary Sucrose] results in decreased expression of CYP4A12A mRNA (PMID 28433925)
- [lard co-treated with Cholesterol, Dietary co-treated with Dietary Sucrose co-treated with Fructose co-treated with Glucose co-treated with Herbicides] results in increased expression of CYP4A12A mRNA (PMID 37567420)
- [Dietary Fats co-treated with Dietary Sucrose] results in increased expression of CYP4A14 mRNA (PMID 28433925)
- [lard co-treated with Cholesterol, Dietary co-treated with Dietary Sucrose co-treated with Fructose co-treated with Glucose co-treated with 2,4-Dichlorophenoxyacetic Acid] results in increased expression of CYP4A14 mRNA (PMID 37567420)
- [Dietary Fats co-treated with Dietary Sucrose] results in increased expression of CYP4A31 mRNA (PMID 28433925)
- [Dietary Fats co-treated with Dietary Sucrose] results in decreased expression of CYP51 mRNA (PMID 28433925, 30722647)
- [Dietary Sucrose co-treated with Dietary Fats co-treated with bisphenol A co-treated with Diethylhexyl Phthalate co-treated with Tetrachlorodibenzodioxin co-treated with 2,4,5,2',4',5'-hexachlorobiphenyl] results in decreased expression of CYP51 mRNA (PMID 30722647)
- [Dietary Fats co-treated with Dietary Sucrose] results in increased expression of CYP7A1 mRNA (PMID 28433925, 30722647)
- [lard co-treated with Cholesterol, Dietary co-treated with Dietary Sucrose co-treated with Fructose co-treated with Glucose co-treated with Herbicides] results in increased expression of CYP7B1 mRNA (PMID 37567420)
- [lard co-treated with Cholesterol, Dietary co-treated with Dietary Sucrose co-treated with Fructose co-treated with Glucose] results in decreased expression of CYP7B1 mRNA (PMID 37567420)
- Anticholesteremic Agents inhibits the reaction [[Dietary Fats co-treated with Dietary Sucrose] results in decreased expression of CYP8B1 mRNA] (PMID 28275691)
- [Dietary Fats co-treated with Dietary Sucrose] results in decreased expression of CYP8B1 mRNA (PMID 28275691)
- [lard co-treated with Cholesterol, Dietary co-treated with Dietary Sucrose co-treated with Fructose co-treated with Glucose co-treated with Herbicides] results in decreased expression of CYSRT1 mRNA (PMID 37567420)
- [lard co-treated with Cholesterol, Dietary co-treated with Dietary Sucrose co-treated with Fructose co-treated with Glucose co-treated with 2,4-Dichlorophenoxyacetic Acid] results in decreased expression of D5ERTD605E mRNA (PMID 37567420)
- [lard co-treated with Cholesterol, Dietary co-treated with Dietary Sucrose co-treated with Fructose co-treated with Glucose co-treated with Herbicides] results in decreased expression of DALIR mRNA (PMID 37567420)
- [Dietary Fats co-treated with Dietary Sucrose] results in decreased expression of DAP protein (PMID 39910959)
- [lard co-treated with Cholesterol, Dietary co-treated with Dietary Sucrose co-treated with Fructose co-treated with Glucose co-treated with 2,4-Dichlorophenoxyacetic Acid] results in decreased expression of DBP mRNA (PMID 37567420)
- [lard co-treated with Cholesterol, Dietary co-treated with Dietary Sucrose co-treated with Fructose co-treated with Glucose] results in increased expression of DBP mRNA (PMID 37567420)
- [lard co-treated with Cholesterol, Dietary co-treated with Dietary Sucrose co-treated with Fructose co-treated with Glucose] results in increased expression of DCLK1 mRNA (PMID 37567420)
- [lard co-treated with Cholesterol, Dietary co-treated with Dietary Sucrose co-treated with Fructose co-treated with Glucose] results in decreased expression of DDIAS mRNA (PMID 37567420)
- [Dietary Fats co-treated with Dietary Sucrose] results in increased expression of DECR1 mRNA (PMID 28433925)
- [lard co-treated with Cholesterol, Dietary co-treated with Dietary Sucrose co-treated with Fructose co-treated with Glucose co-treated with Glyphosate] results in increased expression of DEFB19 mRNA (PMID 37567420)
- [Dietary Fats co-treated with Dietary Sucrose] results in decreased expression of DENR protein (PMID 39910959)
- [lard co-treated with Cholesterol, Dietary co-treated with Dietary Sucrose co-treated with Fructose co-treated with Glucose co-treated with Herbicides] results in increased expression of DEPP1 mRNA (PMID 37567420)
- [lard co-treated with Cholesterol, Dietary co-treated with Dietary Sucrose co-treated with Fructose co-treated with Glucose] results in increased expression of DERL3 mRNA (PMID 37567420)
- [lard co-treated with Cholesterol, Dietary co-treated with Dietary Sucrose co-treated with Fructose co-treated with Glucose co-treated with Herbicides] results in decreased expression of DEUP1 mRNA (PMID 37567420)
- [lard co-treated with Cholesterol, Dietary co-treated with Dietary Sucrose co-treated with Fructose co-treated with Glucose] results in increased expression of DEUP1 mRNA (PMID 37567420)
- [Dietary Fats co-treated with Dietary Sucrose] results in increased expression of DGAT2 mRNA (PMID 28433925)
- [Dietary Fats co-treated with Dietary Sucrose] results in decreased expression of DHCR7 mRNA (PMID 28433925)
- [lard co-treated with Cholesterol, Dietary co-treated with Dietary Sucrose co-treated with Fructose co-treated with Glucose] results in increased expression of DHRS9 mRNA (PMID 37567420)
- [lard co-treated with Cholesterol, Dietary co-treated with Dietary Sucrose co-treated with Fructose co-treated with Glucose co-treated with Glyphosate] results in increased expression of DHX58 mRNA (PMID 37567420)
- [Dietary Fats co-treated with Dietary Sucrose] results in increased expression of DHX9 protein (PMID 39910959)
- [lard co-treated with Cholesterol, Dietary co-treated with Dietary Sucrose co-treated with Fructose co-treated with Glucose] results in increased expression of DIAPH3 mRNA (PMID 37567420)
- [lard co-treated with Cholesterol, Dietary co-treated with Dietary Sucrose co-treated with Fructose co-treated with Glucose co-treated with Glyphosate] results in decreased expression of DIRAS2 mRNA (PMID 37567420)
- [lard co-treated with Cholesterol, Dietary co-treated with Dietary Sucrose co-treated with Fructose co-treated with Glucose co-treated with Herbicides] results in increased expression of DISC1 mRNA (PMID 37567420)
- [lard co-treated with Cholesterol, Dietary co-treated with Dietary Sucrose co-treated with Fructose co-treated with Glucose] results in decreased expression of DISC1 mRNA (PMID 37567420)
- [lard co-treated with Cholesterol, Dietary co-treated with Dietary Sucrose co-treated with Fructose co-treated with Glucose co-treated with Herbicides] results in increased expression of DLK1 mRNA (PMID 37567420)
- [lard co-treated with Cholesterol, Dietary co-treated with Dietary Sucrose co-treated with Fructose co-treated with Glucose co-treated with Glyphosate] results in increased expression of DNASE1L3 mRNA (PMID 37567420)
- [lard co-treated with Cholesterol, Dietary co-treated with Dietary Sucrose co-treated with Fructose co-treated with Glucose co-treated with 2,4-Dichlorophenoxyacetic Acid] results in decreased expression of DOK7 mRNA (PMID 37567420)
- [Dietary Fats co-treated with Cholesterol, Dietary co-treated with Dietary Sucrose co-treated with Fructose co-treated with Ethanol] results in increased expression of DPP4 mRNA (PMID 37271273)
- [Dietary Fats co-treated with Cholesterol, Dietary co-treated with Dietary Sucrose co-treated with Fructose co-treated with Ethanol] results in increased expression of DPP4 protein (PMID 37271273)
- [Dietary Fats co-treated with Cholesterol, Dietary co-treated with Dietary Sucrose co-treated with Fructose] results in increased expression of DPP4 mRNA (PMID 37271273)
- [lard co-treated with Cholesterol, Dietary co-treated with Dietary Sucrose co-treated with Fructose co-treated with Glucose co-treated with Glyphosate] results in decreased expression of DPP6 mRNA (PMID 37567420)
- [lard co-treated with Cholesterol, Dietary co-treated with Dietary Sucrose co-treated with Fructose co-treated with Glucose] results in decreased expression of DSCAML1 mRNA (PMID 37567420)
- [lard co-treated with Cholesterol, Dietary co-treated with Dietary Sucrose co-treated with Fructose co-treated with Glucose co-treated with 2,4-Dichlorophenoxyacetic Acid] results in increased expression of DUSP5 mRNA (PMID 37567420)
- [Dietary Fats co-treated with Dietary Sucrose co-treated with 9,10-Dimethyl-1,2-benzanthracene] results in increased expression of ECHS1 protein (PMID 39910959)
- [Dietary Fats co-treated with Dietary Sucrose] results in increased expression of ECI1 mRNA (PMID 28433925)
- [lard co-treated with Cholesterol, Dietary co-treated with Dietary Sucrose co-treated with Fructose co-treated with Glucose] results in increased expression of EDARADD mRNA (PMID 37567420)
- [lard co-treated with Cholesterol, Dietary co-treated with Dietary Sucrose co-treated with Fructose co-treated with Glucose co-treated with Glyphosate] results in decreased expression of EFHC1 mRNA (PMID 37567420)
- [Dietary Fats co-treated with Dietary Sucrose] results in decreased expression of EFHD2 protein (PMID 39910959)
- [lard co-treated with Cholesterol, Dietary co-treated with Dietary Sucrose co-treated with Fructose co-treated with Glucose co-treated with Herbicides] results in increased expression of EGR1 mRNA (PMID 37567420)
- [lard co-treated with Cholesterol, Dietary co-treated with Dietary Sucrose co-treated with Fructose co-treated with Glucose] results in increased expression of EGR2 mRNA (PMID 37567420)
- [lard co-treated with Cholesterol, Dietary co-treated with Dietary Sucrose co-treated with Fructose co-treated with Glucose] results in decreased expression of EHHADH mRNA (PMID 37567420)
- [Dietary Fats co-treated with Dietary Sucrose] results in increased expression of EIF4A3 protein (PMID 39910959)
- [Dietary Fats co-treated with Dietary Sucrose] results in increased expression of ELOB protein (PMID 39910959)
- [lard co-treated with Cholesterol, Dietary co-treated with Dietary Sucrose co-treated with Fructose co-treated with Glucose co-treated with Herbicides] results in decreased expression of EMC1 mRNA (PMID 37567420)
- [Dietary Fats co-treated with Dietary Sucrose] results in decreased expression of EMILIN1 protein (PMID 39910959)
- [lard co-treated with Cholesterol, Dietary co-treated with Dietary Sucrose co-treated with Fructose co-treated with Glucose] results in decreased expression of ENKUR mRNA (PMID 37567420)
- [Dietary Fats co-treated with Dietary Sucrose] results in decreased expression of ENSA protein (PMID 39910959)
- [lard co-treated with Cholesterol, Dietary co-treated with Dietary Sucrose co-treated with Fructose co-treated with Glucose] results in decreased expression of ENTPD4 mRNA (PMID 37567420)
- [lard co-treated with Cholesterol, Dietary co-treated with Dietary Sucrose co-treated with Fructose co-treated with Glucose] results in decreased expression of EPB42 mRNA (PMID 37567420)
- [Dietary Fats co-treated with Dietary Sucrose] results in increased expression of EPHX2 mRNA (PMID 28433925)
- [lard co-treated with Cholesterol, Dietary co-treated with Dietary Sucrose co-treated with Fructose co-treated with Glucose] results in decreased expression of EPOP mRNA (PMID 37567420)
- [lard co-treated with Cholesterol, Dietary co-treated with Dietary Sucrose co-treated with Fructose co-treated with Glucose] results in increased expression of EPPK1 mRNA (PMID 37567420)
- [lard co-treated with Cholesterol, Dietary co-treated with Dietary Sucrose co-treated with Fructose co-treated with Glucose co-treated with Glyphosate] results in increased expression of EPSTI1 mRNA (PMID 37567420)
- [lard co-treated with Cholesterol, Dietary co-treated with Dietary Sucrose co-treated with Fructose co-treated with Glucose] results in decreased expression of ERN2 mRNA (PMID 37567420)
- [Dietary Fats co-treated with Dietary Sucrose] results in increased expression of ESD mRNA (PMID 28433925)
- [Dietary Fats co-treated with Dietary Sucrose] results in decreased expression of ESR1 mRNA (PMID 32784060)
- [Dietary Sucrose co-treated with Dietary Fats co-treated with bisphenol A co-treated with Diethylhexyl Phthalate co-treated with Tetrachlorodibenzodioxin co-treated with 2,4,5,2',4',5'-hexachlorobiphenyl] affects the expression of ESR1 mRNA (PMID 30722647)
- [Dietary Sucrose co-treated with Dietary Fats] results in decreased expression of ESR1 mRNA (PMID 32784060)
- [Tetrachlorodibenzodioxin co-treated with 2,4,5,2',4',5'-hexachlorobiphenyl co-treated with Diethylhexyl Phthalate co-treated with bisphenol A co-treated with Dietary Fats co-treated with Dietary Sucrose] results in decreased expression of ESR1 mRNA (PMID 32784060)
- [Dietary Sucrose co-treated with Dietary Fats] results in decreased expression of ESR2 mRNA (PMID 32784060)
- [Tetrachlorodibenzodioxin co-treated with 2,4,5,2',4',5'-hexachlorobiphenyl co-treated with Diethylhexyl Phthalate co-treated with bisphenol A co-treated with Dietary Fats co-treated with Dietary Sucrose] results in decreased expression of ESR2 mRNA (PMID 32784060)
- [Dietary Fats co-treated with Dietary Sucrose] results in increased expression of ESRRA mRNA (PMID 28433925)
- [Dietary Fats co-treated with Dietary Sucrose] results in increased expression of ETFA protein (PMID 39910959)
- [lard co-treated with Cholesterol, Dietary co-treated with Dietary Sucrose co-treated with Fructose co-treated with Glucose co-treated with Glyphosate] results in increased expression of F13A1 mRNA (PMID 37567420)
- [lard co-treated with Cholesterol, Dietary co-treated with Dietary Sucrose co-treated with Fructose co-treated with Glucose] results in increased expression of F7 mRNA (PMID 37567420)
- [Dietary Fats co-treated with Dietary Sucrose] results in decreased expression of FABP12 mRNA (PMID 28433925)
- [Dietary Fats co-treated with Dietary Sucrose] results in increased expression of FABP2 mRNA (PMID 28433925)
- [Dietary Sucrose co-treated with Dietary Fats] results in increased expression of FABP2 mRNA (PMID 39084266)
- [Dietary Fats co-treated with Dietary Sucrose] results in increased expression of FABP4 protein (PMID 39910959)
- [Dietary Sucrose co-treated with Dietary Fats co-treated with bisphenol A co-treated with Diethylhexyl Phthalate co-treated with Tetrachlorodibenzodioxin co-treated with 2,4,5,2',4',5'-hexachlorobiphenyl] results in increased expression of FABP4 mRNA (PMID 30722647)
- [Dietary Sucrose co-treated with Dietary Fats] results in increased expression of FABP4 mRNA (PMID 30722647)
- [Dietary Fats co-treated with Dietary Sucrose] results in increased expression of FABP7 mRNA (PMID 28433925)
- [lard co-treated with Cholesterol, Dietary co-treated with Dietary Sucrose co-treated with Fructose co-treated with Glucose co-treated with Glyphosate] results in increased expression of FAM136B-PS mRNA (PMID 37567420)
- [lard co-treated with Cholesterol, Dietary co-treated with Dietary Sucrose co-treated with Fructose co-treated with Glucose] results in decreased expression of FAM136B-PS mRNA (PMID 37567420)
- [lard co-treated with Cholesterol, Dietary co-treated with Dietary Sucrose co-treated with Fructose co-treated with Glucose co-treated with 2,4-Dichlorophenoxyacetic Acid] results in increased expression of FAM163A mRNA (PMID 37567420)
- [lard co-treated with Cholesterol, Dietary co-treated with Dietary Sucrose co-treated with Fructose co-treated with Glucose] results in increased expression of FAM163B mRNA (PMID 37567420)
- [lard co-treated with Cholesterol, Dietary co-treated with Dietary Sucrose co-treated with Fructose co-treated with Glucose] results in increased expression of FAM167A mRNA (PMID 37567420)
- [lard co-treated with Cholesterol, Dietary co-treated with Dietary Sucrose co-treated with Fructose co-treated with Glucose co-treated with Herbicides] results in increased expression of FAM178B mRNA (PMID 37567420)
- [lard co-treated with Cholesterol, Dietary co-treated with Dietary Sucrose co-treated with Fructose co-treated with Glucose co-treated with Glyphosate] results in increased expression of FASL mRNA (PMID 37567420)
- [Dietary Fats co-treated with Dietary Sucrose] results in decreased expression of FASN mRNA (PMID 28433925)
- [Dietary Fats co-treated with Dietary Sucrose] results in increased expression of FASN mRNA (PMID 21462320, 31273855)
- N-(oxo-5,6-dihydrophenanthridin-2-yl)-N,N-dimethylacetamide hydrochloride inhibits the reaction [[Dietary Fats co-treated with Dietary Sucrose] results in increased expression of FASN mRNA] (PMID 31273855)
- puerarin inhibits the reaction [[Dietary Fats co-treated with Dietary Sucrose] results in increased expression of FASN mRNA] (PMID 31273855)
- Quercetin inhibits the reaction [[Dietary Fats co-treated with Dietary Sucrose] results in increased expression of FASN mRNA] (PMID 21462320)
- [lard co-treated with Cholesterol, Dietary co-treated with Dietary Sucrose co-treated with Fructose co-treated with Glucose co-treated with Glyphosate] results in decreased expression of FAT3 mRNA (PMID 37567420)
- [lard co-treated with Cholesterol, Dietary co-treated with Dietary Sucrose co-treated with Fructose co-treated with Glucose] results in increased expression of FAT3 mRNA (PMID 37567420)
- [lard co-treated with Cholesterol, Dietary co-treated with Dietary Sucrose co-treated with Fructose co-treated with Glucose] results in increased expression of FAXC mRNA (PMID 37567420)
- [Dietary Fats co-treated with Dietary Sucrose] results in decreased expression of FBN1 protein (PMID 39910959)
- [Dietary Fats co-treated with Dietary Sucrose] results in decreased expression of FBN2 protein (PMID 39910959)
- [lard co-treated with Cholesterol, Dietary co-treated with Dietary Sucrose co-treated with Fructose co-treated with Glucose] results in decreased expression of FBXO47 mRNA (PMID 37567420)
- [lard co-treated with Cholesterol, Dietary co-treated with Dietary Sucrose co-treated with Fructose co-treated with Glucose co-treated with 2,4-Dichlorophenoxyacetic Acid] results in increased expression of FBXO48 mRNA (PMID 37567420)
- [lard co-treated with Cholesterol, Dietary co-treated with Dietary Sucrose co-treated with Fructose co-treated with Glucose] results in decreased expression of FBXO48 mRNA (PMID 37567420)
- [lard co-treated with Cholesterol, Dietary co-treated with Dietary Sucrose co-treated with Fructose co-treated with Glucose co-treated with Glyphosate] results in increased expression of FCGR4 mRNA (PMID 37567420)
- [lard co-treated with Cholesterol, Dietary co-treated with Dietary Sucrose co-treated with Fructose co-treated with Glucose] results in decreased expression of FCRLB mRNA (PMID 37567420)
- [Dietary Fats co-treated with Dietary Sucrose] results in decreased expression of FDFT1 mRNA (PMID 28433925)
- [Dietary Fats co-treated with Dietary Sucrose] results in decreased expression of FDPS mRNA (PMID 28433925)
- [lard co-treated with Cholesterol, Dietary co-treated with Dietary Sucrose co-treated with Fructose co-treated with Glucose co-treated with Herbicides] results in decreased expression of FEN1 mRNA (PMID 37567420)
- [lard co-treated with Cholesterol, Dietary co-treated with Dietary Sucrose co-treated with Fructose co-treated with Glucose co-treated with 2,4-Dichlorophenoxyacetic Acid] results in decreased expression of FENDRR mRNA (PMID 37567420)
- [Dietary Fats co-treated with Dietary Sucrose co-treated with 9,10-Dimethyl-1,2-benzanthracene] results in decreased expression of FETUB protein (PMID 39910959)
- [lard co-treated with Cholesterol, Dietary co-treated with Dietary Sucrose co-treated with Fructose co-treated with Glucose co-treated with 2,4-Dichlorophenoxyacetic Acid] results in increased expression of FFAR3 mRNA (PMID 37567420)
- [lard co-treated with Cholesterol, Dietary co-treated with Dietary Sucrose co-treated with Fructose co-treated with Glucose] results in decreased expression of FFAR3 mRNA (PMID 37567420)
- [Dietary Fats co-treated with Dietary Sucrose] results in decreased expression of FGFR4 mRNA (PMID 28433925)
- [lard co-treated with Cholesterol, Dietary co-treated with Dietary Sucrose co-treated with Fructose co-treated with Glucose] results in increased expression of FGG mRNA (PMID 37567420)
- [Dietary Fats co-treated with Dietary Sucrose] results in increased expression of FH protein (PMID 39910959)
- [lard co-treated with Cholesterol, Dietary co-treated with Dietary Sucrose co-treated with Fructose co-treated with Glucose co-treated with 2,4-Dichlorophenoxyacetic Acid] results in decreased expression of FHAD1 mRNA (PMID 37567420)
- [Dietary Fats co-treated with Dietary Sucrose] results in decreased expression of FHL1 protein (PMID 39910959)
